ATP:[isocitrate dehydrogenase (NADP+)] phosphotransferase
KEGG reaction R04401

Equation:
ATP + [Isocitrate dehydrogenase (NADP+)] <=> ADP + [Isocitrate dehydrogenase (NADP+)] phosphate

Compounds:
ATP (C00002, C10H16N5O13P3)
ADP (C00008, C10H15N5O10P2)
[Isocitrate dehydrogenase (NADP+)] (C04125, C4H6N2O3R2)
[Isocitrate dehydrogenase (NADP+)] phosphate (C04564, C4H7N2O6PR2)

Substrate-product pairs:
ATP / ADP (RC00002)
[Isocitrate dehydrogenase (NADP+)] / [Isocitrate dehydrogenase (NADP+)] phosphate (RC00017)

Enzymes:
[isocitrate dehydrogenase (NADP+)] kinase (EC 2.7.11.5)

Cross-references:
RHEA: 43543
